Reaction: Sm (D18:1/14:0), Sphingomyelin [side 1] = Sm (D18:1/14:0), Sphingomyelin [side 2]
Mass and charge balanced. Transport between compartments.
Compounds:
- Sm (D18:1/14:0), Sphingomyelin (MNXM744887; biggM:sphmyln18114_hs), C37H76N2O6P, charge 1, SMILES CCCCCCCCCCCCC/C=C/C(O)C(COP(=O)(O)OCC[N+](C)(C)C)NC(=O)CCCCCCCCCCCCC

The same reaction in each source database:
- BiGG: Sm (D18:1/14:0), Sphingomyelin [model boundary] = Sm (D18:1/14:0), Sphingomyelin [extracellular]
- BiGG: Sm (D18:1/14:0), Sphingomyelin [extracellular] = Sm (D18:1/14:0), Sphingomyelin [cytosol]

Names: Exchange of Sphingomyelin (D18:1/14:0); Transport of Sphingomyelin (D18:1/14:0)

Source identifiers: BiGG EX_sphmyln18114_hs_e, BiGG SPHMYLN18114_hs_SECt
MetaNetX MNXR157102
